Integrin alpha-IIb (gene ITGA2B, UniProt P08514, HMDBP02103, locus 17q21.32); also called CD41 antigen, GPIIb, GPalpha IIb, Integrin alpha-IIb heavy chain, Integrin alpha-IIb light chain, form 1, Integrin alpha-IIb light chain, form 2, Platelet membrane glycoprotein IIb

Organism: Homo sapiens
Type: enzyme
Location: Membrane; Single-pass type I membrane protein
General function: Involved in cell adhesion
Specific function: Integrin alpha-IIb/beta-3 is a receptor for fibronectin, fibrinogen, plasminogen, prothrombin, thrombospondin and vitronectin. It recognizes the sequence R-G-D in a wide array of ligands. It recognizes the sequence H-H-L-G-G-G-A-K-Q-A-G-D-V in fibrinogen gamma chain. Following activation integrin alpha- IIb/beta-3 brings about platelet/platelet interaction through binding of soluble fibrinogen. This step leads to rapid platelet aggregation which physically plugs ruptured endothelial cell surface
Domains: FG-GAP (PF01839), Integrin_alpha (PF00357), Integrin_alpha2 (PF08441)

Pathways:
Abciximab Action Pathway (SMP00265); Eptifibatide Action Pathway (SMP00266); Tirofiban Action Pathway (SMP00267)

Associated metabolites:
Tirofiban (PMID 11076818, 11342206, 11565896, 11929319, 12057986, 20210689)

Gene Ontology:
Component: receptor complex; integrin complex; protein complex; macromolecular complex
Process: cell adhesion; cellular process

References:
PMID 14702039, PMID 15489334, PMID 16625196, PMID 16335952, PMID 10391209, PMID 2439501, PMID 2345548, PMID 2322558, PMID 2351656, PMID 3422188, PMID 3479442, PMID 2845986, PMID 3534886, PMID 1953640, PMID 8620874, PMID 3801670, PMID 2476117, PMID 2775232, PMID 7688323, PMID 9809974, PMID 2226834, PMID 10212286, PMID 18331836, PMID 7878622, PMID 2350579, PMID 8282784, PMID 7508443, PMID 7706461, PMID 8704171, PMID 9215749, PMID 9473221, PMID 9763559, PMID 9722314, PMID 9734640, PMID 9920835, PMID 10607701, PMID 11798398, PMID 12181054, PMID 12083483, PMID 12424194, PMID 12506038, PMID 15099289, PMID 15219201, PMID 17018384